# hsa-miR-6883-3p

Organism: Homo sapiens
Source: miRTarBase
Content: experimentally tested microRNA to target interactions; genes are those of the organism named

Weak evidence from HITS-CLIP, PMID 19536157 (11):
BAG2, BTLA, CCBE1, KCNJ10, MICOS10, NEBL, NECAB1, NUDT21, PPWD1, SLC5A12, TXNL1

Weak evidence from HITS-CLIP, PMID 23313552 (2):
- CNBP (CCHC-type zinc finger nucleic acid binding protein)
- IPO9 (importin 9)

Weak evidence from HITS-CLIP, PMID 23824327 (26):
SHISA9, RCAN1, WHAMM, ZWINT, TFDP3, RABL3, ARL4C, PAPOLG, EFNA5, AK2, LMBR1L, WASF3, LTBR, SERTAD4, TRIM10, ARAP2, CACNA1G, ALDOC, ALKBH4, NFIA, CELSR3, DUSP10, ZNF793, UCHL5, DDR2,
WEE1

Weak evidence from HITS-CLIP, PMID 28735896 (1):
- BCAS3 (BCAS3 microtubule associated cell migration factor)

Weak evidence from PAR-CLIP, PMID 20371350 (2):
- RRS1 (regulator of ribosome synthesis 1)
- PLEKHA1 (pleckstrin homology domain containing A1)

Weak evidence from PAR-CLIP, PMID 21572407 (5):
RAP1B ATXN1 SNRPD3 RNF20 PLPP3

Weak evidence from PAR-CLIP, PMID 22012620 (6):
BCLAF3 DDX17 FRK LDHD TWF1 ZSCAN16

Weak evidence from PAR-CLIP, PMID 23446348 (2):
- MAPK1 (mitogen-activated protein kinase 1)
- AP3B2 (adaptor related protein complex 3 subunit beta 2)

Weak evidence from PAR-CLIP, PMID 26701625 (1):
RELA

Weak evidence from PAR-CLIP, PMID 27292025 (1):
- TMX2 (thioredoxin related transmembrane protein 2)
